Organism: Mus musculus

Ligands in cell-cell communication lists:
Rtn4 (Reticulon-4): listed by Baccin 2020, Cain 2020, ConnectomeDB2025, LIANA mouse consensus, OmniPath ligrecextra, Skelly 2018; inferred from the human pair; membrane ligand; curators' verdict: correct; PMID 22133682, 32196115
Omg (Oligodendrocyte-myelin glycoprotein): listed by Cain 2020, CellTalkDB, ConnectomeDB2025, LIANA mouse consensus, Skelly 2018; inferred from the human pair; PMID 12068310
Adgrb1 (Adhesion G protein-coupled receptor B1): listed by ConnectomeDB2025; inferred from the human pair; PMID 30477585
G3XA53: listed by OmniPath ligrecextra; PMID 12068310

Receptor: Rtn4rl1
Protein name: Reticulon-4 receptor-like 1